A human disease entry

## Genes
- CSF3R (colony stimulating factor 3 receptor)

The disease described above: Hereditary neutrophilia
KEGG disease H02948
Category: Immune system disease

Hereditary neutrophilia is a rare genetic immune disease characterized by chronic neutrophilia, increase in the percentage of circulating CD34+ cells in peripheral blood, increase in granulocyte precursors in bone marrow, and splenomegaly. It has been reported that an activating mutation in the CSF3R gene induces a hereditary chronic neutrophilia. CSF3R encodes the granulocyte colony-stimulating factor (G-CSF) receptor which is involved in the differentiation and proliferation of granulocytes.

## Classification
- Human diseases in ICD-11 classification > 04 Diseases of the immune system > Immune system disorders involving white cell lineages > 4B00  Disorders of neutrophil number

## Cross-references
- ICD-11: 4B00.1
- MeSH: C563010
- OMIM: 162830

## References
- Plo I et al. An activating mutation in the CSF3R gene induces a hereditary chronic neutrophilia. J Exp Med 206:1701-7 (2009) doi:10.1084/jem.20090693
- Hong WJ and Gotlib J. Hereditary erythrocytosis, thrombocytosis and neutrophilia. Best Pract Res Clin Haematol 27:95-106 (2014) doi:10.1016/j.beha.2014.07.002
